MNXR108967: biotin:apo-[acetyl-CoA:carbondioxide ligase (ADP-forming)] ligase (AMP-forming)

Reaction: diphosphate (MNXM11) + [Acetyl-CoA:carbon-dioxide ligase (ADP-forming)] (MNXM1905) + AMP (MNXM728294) = biotin (MNXM304) + ATP (MNXM3) + Apo-[acetyl-CoA:carbon-dioxide ligase (ADP-forming)] (MNXM96174)
Mass and charge balanced.
Compounds:
- diphosphate (MNXM11; chebi:33019), HO7P2, charge -3, SMILES [H]OP(=O)([O-])OP(=O)([O-])[O-]
- [Acetyl-CoA:carbon-dioxide ligase (ADP-forming)] (MNXM1905; keggC:C04681), C17H27N5O4S*2, charge 0, SMILES [*]NC(=O)[C@H](CCCCNC(=O)CCCC[C@@H]1SCC2NC(=O)NC21)NC([*])=O
- AMP (MNXM728294; chebi:456215), C10H12N5O7P, charge -2, SMILES NC1=NC=NC2=C1N=CN2[C@@H]1O[C@H](COP(=O)([O-])[O-])[C@@H](O)[C@H]1O
- biotin (MNXM304; chebi:57586), C10H15N2O3S, charge -1, SMILES O=C([O-])CCCC[C@@H]1SC[C@@H]2NC(=O)N[C@@H]21
- ATP (MNXM3; chebi:30616), C10H12N5O13P3, charge -4, SMILES NC1=NC=NC2=C1N=CN2[C@@H]1O[C@H](COP(=O)([O-])OP(=O)([O-])OP(=O)([O-])[O-])[C@@H](O)[C@H]1O
- Apo-[acetyl-CoA:carbon-dioxide ligase (ADP-forming)] (MNXM96174; keggC:C04735), C7H13N3O2*2, charge 0, SMILES [*]NC(=O)[C@H](CCCCN)NC([*])=O
EC numbers: 6.3.4.15 (biotin--[biotin carboxyl-carrier protein] ligase)

The same reaction in each source database:
- KEGG R04562 (biotin:apo-[acetyl-CoA:carbondioxide ligase (ADP-forming)] ligase (AMP-forming)): ATP + Biotin + Apo-[acetyl-CoA:carbon-dioxide ligase (ADP-forming)] <=> AMP + Diphosphate + [Acetyl-CoA:carbon-dioxide ligase (ADP-forming)]
- ModelSEED rxn06726 (Biotin:apo-[acetyl-CoA:carbondioxide ligase (ADP-forming)] ligase (AMP-forming); (AMP-forming); Biotin:apo-[acetyl-CoA:carbondioxide ligase (ADP-forming)] ligase; R04562): ATP + BIOT + Apo-[acetyl-CoA carboxylase] = PPi + AMP + 2 H+ + Holo-[acetyl-CoA carboxylase]
